NCALD (neurocalcin delta)
Signalling relations curated in SPIKE. Organism: Homo sapiens.

Interacts with: TUBB2A (IP) [PMID 16189514]; ACTB (IP) [PMID 16189514]; DTX2 (IP) [PMID 16189514, 16713569]